EC 4.1.1.3: oxaloacetate decarboxylase (BRENDA)
Reaction: oxaloacetate = pyruvate + CO2
Class: Lyases > Carbon-carbon lyases > Carboxy-lyases
Synonyms: Cg1458 protein, CitM, OAD, OAD-1, OAD-2, OADC, ODx, OXAD, Oxalacetate decarboxylase, Oxalacetic acid decarboxylase, Oxalacetic beta-decarboxylase, Oxalacetic carboxylase, Oxalate beta-decarboxylase, oxaloacetate carboxylase Na+ pump, Oxaloacetate carboxylyase, oxaloacetate decarboxylase, oxaloacetate decarboxylase Na+ pump, oxaloacetate decarboxylase Na+ pump OAD-1, oxaloacetate decarboxylase Na+ pump OAD-2, oxaloacetate decarboxylase OAD-1, oxaloacetate decarboxylase OAD-2, PA4872